# Deleted entry
EC 1.13.11.13
Class: Oxidoreductases > Acting on single donors with incorporation of molecular oxygen (oxygenases) > With incorporation of two atoms of oxygen

## Comment
* Deleted entry: ascorbate 2,3-dioxygenase. The activity is the sum of several enzymatic and spontaneous reactions

## History
* EC 1.13.11.13 created 1972, deleted 2012
